Transport systems of one family in the Transporter Classification Database (Pore-Forming Toxins (Proteins and Peptides)).

Substrates: ion
  Protein: EXU99404.1

Substrates: ion
  Protein: PHH67456.1

Protein: KAK2601558.1

Substrates: ion
  Protein: XP_044717462.1

Substrates: ion
  Protein: KJZ75335.1

Substrates: ion
  Protein: XP_042998682.1

Substrates: ion
  Protein: TWU73485.1

The entry described above is Family 1.C.144 (TC 1.C.144).